3-deoxy-D-manno-octulosonate biosynthesis in Bartonella quintana (strain Toulouse) (Rochalimaea quintana)

Class: Carbohydrate biosynthesis

Sub-pathway: 3-deoxy-D-manno-octulosonate from D-ribulose 5-phosphate
Step 2 of 3: 2-dehydro-3-deoxyphosphooctonate aldolase, gene kdsA (BQ04870), UniProt Q6G026, EC 2.5.1.55
  D-arabinose 5-phosphate + phosphoenolpyruvate + H2O = 3-deoxy-alpha-D-manno-2-octulosonate-8-phosphate + phosphate [RHEA:14053]
  Location: Cytoplasm
  Evidence for the pathway: by sequence model
